Organism: Homo sapiens
Assembly: Heterotetramer

Components:
1. GRIK1 (Glutamate receptor ionotropic, kainate 1, UniProt P39086), 2 copies
2. GRIK3 (Glutamate receptor ionotropic, kainate 3, UniProt Q13003), 2 copies
3. GRIK5 (Glutamate receptor ionotropic, kainate 5, UniProt Q16478), 2 copies

Evidence: biological system reconstruction evidence based on orthology evidence used in manual assertion (ECO:0005544); intact:EBI-48421526
References: PMID 34706237

Complex: GLUK1-GLUK3-GLUK5 glutamate ionotropic kainate-type receptor complex
Complex Portal accession: CPX-8555
Also called: GRIK1/3/5 receptor complex; GluK1/K3/K5 receptor complex; KAR receptor complex; Glutamate receptor complex

An ionotropic glutamate receptor which localizes either post-synaptically to drive synaptic depolarization or pre-synaptically to regulate neurotransmitter release. Belonging to the kainate-type glutamate receptors (KARs) sub-family, GluKs are ligand-gated cation channels activated by the neurotransmitter l-glutamate. GluKs play complex roles in neural development and CNS function.

Properties: Binding to L-glutamate results in a conformational change which leads to the opening of the cation channel. This causes the conversion of a chemical signal into an electrical impulse and an influx of calcium and sodium ions, leading to membrane depolarization. The receptor then desensitizes rapidly and enters a transient inactive state, characterized by the presence of the bound agonist. GLUK5 is an obligate heterotetramer which requires GLUKs 1-3 to reach the neuronal surface. GluK1/K3/K5 tetramers are thought to form in any combination of a 2:1:1, 1:2:1 or a 1:1:2 stoichiometry.

Gene Ontology: kainate selective glutamate receptor activity (GO:0015277); glutamatergic synapse (GO:0098978); glutamate receptor signaling pathway (GO:0007215); glutamate binding (GO:0016595); kainate selective glutamate receptor complex (GO:0032983)